Relations of Homo sapiens NUP42 in Comparative Toxicogenomics Database, through Pathway Commons

NUP42 is affected by 2-methylcholine [PMID 21179406]; FR900359 [PMID 37730182]; atrazine [PMID 22378314]; bisphenol A [PMID 25181051, 33221593, 33670352]; copper(II) sulfate [PMID 19549813]; coumarin [PMID 35688186]; dicrotophos [PMID 28302478]; leflunomide [PMID 28988120]; ribonucleotide; temozolomide [PMID 31758290].